Jeon2018 - Enzyme clustering in Glucose metabolism (BioModels BIOMD0000001055)

Organism: Homo sapiens
Publication: doi:10.1038/s41598-018-20348-7
Annotated as: GO:0006006

Compartments: Cytoplasm (size 1) GO:0005737

Species
- Glucose: initial 0.01; CHEBI:64297; CHEBI:25212; CHEBI:17234
- Fructose-6-Phosphate: symbol Fructose_6_Phosphate; initial 0.01; CHEBI:64297; CHEBI:25212; CHEBI:78697
- Fructose-1,6,Bisphosphate: symbol Fructose_1_6_Bisphosphate; initial 0.01; CHEBI:78682; CHEBI:25212; CHEBI:64297
- 3-Phosphoglycerate: symbol _3_Phosphoglycerate; initial 0.01; CHEBI:25212; CHEBI:61304; CHEBI:64297
- Phosphoenolpyruvate: initial 0.01; CHEBI:25212; CHEBI:18021; CHEBI:64297
- Pyruvate: initial 0.01; CHEBI:64297; CHEBI:15361; CHEBI:25212
- Oxaloacetate: initial 0.01; CHEBI:64297; CHEBI:30744; CHEBI:25212
- Metabolic outcome of Pentose Phosphate Shunt: symbol Metabolic_outcome_of_Pentose_Phosphate_Shunt; initial 0.01; CHEBI:25212
- Metabolic outcome of Serine Biosynthesis Flux: symbol Metabolic_outcome_of_Serine_Biosynthesis_Flux; initial 0.01; CHEBI:25212
- Metabolic outcome of Glycolytic Flux: symbol Metabolic_outcome_of_Glycolytic_Flux; initial 0.01; CHEBI:25212
- Phosphofructokinase 1: symbol Phosphofructokinase_1; initial 99.99; UniProt P08237 PFKM; NCIT:C28597
- Fructose-1,6-Bisphosphatase: symbol Fructose_1_6_Bisphosphatase; initial 100; UniProt P09467 FBP1; NCIT:C16981
- Large-sized enzyme clusters: symbol Large_sized_enzyme_clusters; initial 0; UniProt P30613 PKLR; UniProt P09467 FBP1; UniProt P35558 PCK1; UniProt P08237 PFKM
- Medium-sized enzyme clusters: symbol Medium_sized_enzyme_clusters; initial 0; UniProt P30613 PKLR; UniProt P35558 PCK1; UniProt P09467 FBP1; UniProt P08237 PFKM
- Small-sized enzyme clusters: symbol Small_sized_enzyme_clusters; initial 0; UniProt P08237 PFKM
- Pyruvate Kinase M2 dimers: symbol Pyruvate_Kinase_M2_dimers; initial 99.99; UniProt P30613 PKLR
- Phosphoenolpyruvate Carboxykinase 1: symbol Phosphoenolpyruvate_Carboxykinase_1; initial 100; NCIT:C28597; UniProt P35558 PCK1
- Glycosylated Phosphofructokinase: symbol Glycosylated_Phosphofructokinase; initial 0.01; UniProt P08237 PFKM; NCIT:C21034
- Pyruvate Kinase M2 tetramers: symbol Pyruvate_Kinase_M2_tetramers; initial 1; UniProt P30613 PKLR

Reactions
1. R1: (nothing) => Glucose
   rate = Cytoplasm * Constant_flux__irreversible(k0)
   GO:0046323
2. R2: Glucose => Fructose-6-Phosphate
   rate = Cytoplasm * k1 * Glucose
   Reactome R-HSA-70471
3. R3: Fructose-6-Phosphate => Glucose
   rate = Cytoplasm * k_1 * Fructose_6_Phosphate
   Reactome R-HSA-70475
4. R4: Fructose-6-Phosphate => Fructose-1,6,Bisphosphate
   modifiers: Phosphofructokinase 1 (raises the rate), Small-sized enzyme clusters (raises the rate), Medium-sized enzyme clusters, Large-sized enzyme clusters
   rate = Cytoplasm * function_for_reaction_4(k2, Phosphofructokinase_1, Small_sized_enzyme_clusters, c2, Medium_sized_enzyme_clusters, e2, Large_sized_enzyme_clusters, Fructose_6_Phosphate, K1, Fructose_1_6_Bisphosphate)
   GO:0016310
5. R5: Fructose-1,6,Bisphosphate => Fructose-6-Phosphate
   modifiers: Fructose-1,6-Bisphosphatase (raises the rate), Medium-sized enzyme clusters, Large-sized enzyme clusters
   rate = Cytoplasm * function_for_reaction_5(k_2, Fructose_1_6_Bisphosphatase, c_2, Medium_sized_enzyme_clusters, e_2, Large_sized_enzyme_clusters, Fructose_1_6_Bisphosphate, K2, Fructose_6_Phosphate)
   GO:0016311
6. R6: Fructose-1,6,Bisphosphate => 3-Phosphoglycerate
   rate = Cytoplasm * k3 * Fructose_1_6_Bisphosphate
   Reactome R-HSA-71496
7. R7: 3-Phosphoglycerate => Fructose-1,6,Bisphosphate
   rate = Cytoplasm * k_3 * _3_Phosphoglycerate
   Reactome R-HSA-71496
8. R8: 3-Phosphoglycerate => Phosphoenolpyruvate
   rate = Cytoplasm * k4 * _3_Phosphoglycerate
   GO:0004619, GO:0004634
9. R9: Phosphoenolpyruvate => 3-Phosphoglycerate
   rate = Cytoplasm * k_4 * Phosphoenolpyruvate
   GO:0004619, GO:0004634
10. R10: Phosphoenolpyruvate => Pyruvate
   modifier: Pyruvate Kinase M2 tetramers (raises the rate)
   rate = Cytoplasm * function_for_reaction_10(k5, Phosphoenolpyruvate, Pyruvate_Kinase_M2_tetramers)
11. R11: Pyruvate => Oxaloacetate
   rate = Cytoplasm * k_5 * Pyruvate
   GO:0004736
12. R12: Oxaloacetate => Phosphoenolpyruvate
   modifiers: Phosphoenolpyruvate Carboxykinase 1 (raises the rate), Medium-sized enzyme clusters, Large-sized enzyme clusters
   rate = Cytoplasm * function_for_reaction_12(k_6, Phosphoenolpyruvate_Carboxykinase_1, c_6, Medium_sized_enzyme_clusters, e_6, Large_sized_enzyme_clusters, Oxaloacetate)
   GO:0004611
13. R13: Phosphofructokinase 1 => Small-sized enzyme clusters
   rate = Cytoplasm * kas * Phosphofructokinase_1
14. R14: Small-sized enzyme clusters => Phosphofructokinase 1
   rate = Cytoplasm * k_as * Small_sized_enzyme_clusters
15. R15: Small-sized enzyme clusters + Fructose-1,6-Bisphosphatase + Pyruvate Kinase M2 dimers + Phosphoenolpyruvate Carboxykinase 1 => Medium-sized enzyme clusters
   rate = Cytoplasm * kam * Small_sized_enzyme_clusters * Fructose_1_6_Bisphosphatase * Pyruvate_Kinase_M2_dimers * Phosphoenolpyruvate_Carboxykinase_1
16. R16: Medium-sized enzyme clusters => Small-sized enzyme clusters + Fructose-1,6-Bisphosphatase + Pyruvate Kinase M2 dimers + Phosphoenolpyruvate Carboxykinase 1
   rate = Cytoplasm * k_am * Medium_sized_enzyme_clusters
17. R17: Medium-sized enzyme clusters => (nothing)
   rate = Cytoplasm * function_for_reaction_17(kal, Medium_sized_enzyme_clusters)
18. R18: (nothing) => Medium-sized enzyme clusters
   modifier: Large-sized enzyme clusters
   rate = Cytoplasm * function_for_reaction_18(k_al, Large_sized_enzyme_clusters)
19. R19: Phosphofructokinase 1 => Glycosylated Phosphofructokinase
   rate = Cytoplasm * kg * Phosphofructokinase_1
20. R20: Glycosylated Phosphofructokinase => Phosphofructokinase 1
   rate = Cytoplasm * k_g * Glycosylated_Phosphofructokinase
   GO:0006517
21. R21: Pyruvate Kinase M2 tetramers => Pyruvate Kinase M2 dimers
   rate = Cytoplasm * kd * Pyruvate_Kinase_M2_tetramers
22. R22: Pyruvate Kinase M2 dimers => Pyruvate Kinase M2 tetramers
   modifiers: Large-sized enzyme clusters, Fructose-1,6,Bisphosphate (raises the rate), Medium-sized enzyme clusters
   rate = Cytoplasm * function_for_reaction_22(k_d, Pyruvate_Kinase_M2_dimers, c_d, e_d, Large_sized_enzyme_clusters, alpha, Fructose_1_6_Bisphosphate, K3, Medium_sized_enzyme_clusters)
23. R23: Fructose-6-Phosphate => Metabolic outcome of Pentose Phosphate Shunt
   rate = Cytoplasm * kp * Fructose_6_Phosphate
   GO:0008152
24. R24: 3-Phosphoglycerate => Metabolic outcome of Serine Biosynthesis Flux
   rate = Cytoplasm * ks * _3_Phosphoglycerate
   GO:0008152
25. R25: Pyruvate => Metabolic outcome of Glycolytic Flux
   rate = Cytoplasm * kf * Pyruvate
   GO:0008152
26. R26: Metabolic outcome of Pentose Phosphate Shunt => (nothing)
   rate = Cytoplasm * delta_p * Metabolic_outcome_of_Pentose_Phosphate_Shunt
27. R27: Metabolic outcome of Serine Biosynthesis Flux => (nothing)
   rate = Cytoplasm * delta_s * Metabolic_outcome_of_Serine_Biosynthesis_Flux
28. R28: Metabolic outcome of Glycolytic Flux => (nothing)
   rate = Cytoplasm * delta_f * Metabolic_outcome_of_Glycolytic_Flux
29. R17_1: (nothing) => Large-sized enzyme clusters
   modifier: Medium-sized enzyme clusters
   rate = Cytoplasm * function_for_reaction_17_1(kal, Medium_sized_enzyme_clusters)
30. R18_1: Large-sized enzyme clusters => (nothing)
   rate = Cytoplasm * k_al * Large_sized_enzyme_clusters

Functions
- function_for_reaction_4(k2, E1, Es, c2, Em, e2, El, S2, K1, S3) = k2 * (E1 + Es + c2 * Em + e2 * El) * S2 * K1 / (K1 + S3)
- Constant_flux__irreversible(v) = v
- function_for_reaction_18(k_al, EL) = 11 * k_al * EL
- function_for_reaction_22(k_d, E3, c_d, e_d, EL, alpha, S3, K3, EM) = k_d * (E3 + c_d * EM + e_d * EL) * (1 + alpha * S3 / (S3 + K3))
- function_for_reaction_10(k5, S5, E3i) = k5 * E3i * S5
- function_for_reaction_12(k_6, E4, C_6, EM, e_6, EL, S7) = k_6 * (E4 + C_6 * EM + e_6 * EL) * S7
- function_for_reaction_17(kal, EM) = 11 * kal * EM^11
- function_for_reaction_5(k_2, E2, C_2, EM, e_2, EL, S3, K2, S2) = k_2 * (E2 + C_2 * EM + e_2 * EL) * S3 * K2 / (K2 + S2)
- function_for_reaction_17_1(kal, EM) = kal * EM^11

Parameters
k1 = 10; k_1 (k-1) = 10; k2 = 40; k_2 (k-2) = 7; k3 = 10; k_3 (k-3) = 10; k4 = 14; k_4 (k-4) = 7; k5 = 1; k_5 (k-5) = 10; k_6 (k-6) = 10; kas = 0
k_as (k-as) = 0; kam = 0; k_am (k-am) = 0; kal = 0; k_al (k-al) = 0; kg = 1; k_g (k-g) = 1; kd = 1; k_d (k-d) = 1; kp = 5; ks = 5; kf = 5
delta_p (delta-p) = 0.5; delta_s = 0.5; delta_f = 0.5; c2 = 0; c_2 (c-2) = 0; c_6 (c-6) = 0; e2 = 0; e_2 (e-2) = 0; e_6 (e-6) = 0; e_d (e-d) = 0; c_d (c-d) = 0; alpha = 1
K1 = 1; K2 = 1; K3 = 1; k0 = 10